Organism: Shewanella loihica (strain ATCC BAA-1088 / PV-4)

Sub-pathway: biotin from 7,8-diaminononanoate
Step 2 of 2: Biotin synthase, gene bioB (Shew_1719), UniProt A3QDN8, EC 2.8.1.6
  (4R,5S)-dethiobiotin + (sulfur carrier)-SH + 2 reduced [2Fe-2S]-[ferredoxin] + 2 S-adenosyl-L-methionine = (sulfur carrier)-H + biotin + 2 5'-deoxyadenosine + 2 L-methionine + 2 oxidized [2Fe-2S]-[ferredoxin] [RHEA:22060]
  Cofactors: [4Fe-4S] cluster, [2Fe-2S] cluster
  Function: Catalyzes the conversion of dethiobiotin (DTB) to biotin by the insertion of a sulfur atom into dethiobiotin via a radical-based mechanism.
  Evidence for the pathway: by sequence model

Pathway: biotin biosynthesis (cofactor biosynthesis) in Shewanella loihica (strain ATCC BAA-1088 / PV-4).
